Reactions and enzymes of one metabolic pathway
1. 5-hydroxyindole acetaldehyde + L-cysteine = 5-hydroxyindole thiazolidine carboxylate + H2O + H+
   enzyme: no enzyme assigned; spontaneous reaction (EC 0.0.0.0)
   note: natural substrates
   ids: MetaCyc RXN-10779; BRENDA BR53335
2. 5-hydroxyindol acetaldehyde + NAD+ + H2O = 5-hydroxyindol acetate + NADH + H+
   enzyme: aldehyde dehydrogenase (NAD+) (EC 1.2.1.3) [Homo sapiens ALDH1A1, ALDH1B1, ALDH3A2, ALDH3B2, ALDH7A1, ALDH9A1, ALDH2; Mus musculus Aldh1a1, Aldh1a7, Aldh1b1, Aldh3a2, Aldh3b2, Aldh3b3, Aldh7a1, Aldh9a1, Aldh2; Saccharomyces cerevisiae S288C ALD2, ALD3, HFD1; Arabidopsis thaliana ALDH22A1, ALDH2B4, ALDH2B7, ALDH2C4, ALDH3F1, ALDH3H1, ALDH3I1, ALDH7B4; Bacillus subtilis subsp. subtilis str. 168 ywdH, aldX, dhaS, aldY]; aldehyde dehydrogenase [NAD(P)+] (EC 1.2.1.5) [Homo sapiens ALDH3A1, ALDH3B1; Mus musculus Aldh3a1, Aldh3b1; Saccharomyces cerevisiae S288C ALD4]
   note: natural substrates
   ids: KEGG R04903; MetaCyc RXN-10780; SABIO-RK 4543; BRENDA BS231592
3. serotonin + H2O + O2 = (5-hydroxy-1H-indol-3-yl)acetaldehyde + NH3 + H2O2
   enzyme: primary-amine oxidase (EC 1.4.3.21) [Homo sapiens AOC2, AOC3, MAOA, MAOB; Mus musculus Aoc2, Aoc3, Maoa, Maob; Escherichia coli K-12 tynA; Arabidopsis thaliana At1g31672, AO1, CuAOalpha2, CuAOalpha3, CuAOgamma1, CuAOgamma2, CuAOzeta]; monoamine oxidase (EC 1.4.3.4) [Homo sapiens MAOA, MAOB; Mus musculus Maoa, Maob]
   note: natural substrates
   ids: KEGG R02908; MetaCyc RXN-10778; SABIO-RK 2768; BRENDA BS260304
4. 3'-phosphoadenylylsulfate + 5-hydroxytryptamine = adenosine 3',5'-bisphosphate + 3-(2-aminoethyl)-5-indoxyl sulfate
   enzyme: aryl sulfotransferase (EC 2.8.2.1) [Homo sapiens SULT1A1, SULT1A2, SULT1A3, SULT1A4, SULT1B1, SULT1C2, SULT1C3, SULT1C4; Mus musculus Sult1a1, Sult1b1, Sult1c2]
   note: natural substrates
   ids: MetaCyc RXN-10777; BRENDA BS360074
5. UDP-glucuronate + 5-hydroxytryptophol = UDP + 5-hydroxytryptophol beta-D-glucuronide
   enzyme: glucuronosyltransferase (EC 2.4.1.17) [Homo sapiens UGT1A10, UGT1A1, UGT1A3, UGT1A4, UGT1A5, UGT1A6, UGT1A7, UGT1A8, UGT1A9, UGT2A1, UGT2A2, UGT2A3; Mus musculus Ugt1a1, Ugt1a2, Ugt1a6, Ugt1a7, Ugt1a9, Ugt2a1, Ugt2a2, Ugt2a3, Ugt2b17; Arabidopsis thaliana IPUT1]
   note: natural substrates
   ids: MetaCyc RXN-10784; BRENDA BS378086
6. 5-hydroxytryptophol + NAD+ = 5-hydroxyindole acetaldehyde + NADH + H+
   enzyme: alcohol dehydrogenase (EC 1.1.1.1) [Homo sapiens ADH1A, ADH1B, ADH1C, ADH6, ADH7, ADH5; Mus musculus Adh1, Adh7, Adh5; Saccharomyces cerevisiae S288C ADH1, ADH2, ADH3, ADH4, ADH5, SFA1; Escherichia coli K-12 yiaY, adhE, adhP, eutG, frmA; Arabidopsis thaliana ADH1, At1g22430, At1g22440, At1g32780, At1g64710, At4g22110, At5g24760, At5g42250, ADH2]
   note: natural substrates
   ids: MetaCyc RXN-10781
7. 5-hydroxytryptophol + 3'-phosphoadenylyl-sulfate = adenosine 3,5'-bisphosphate + H+ + 5-hydroxytryptophol sulfate
   enzyme: aryl sulfotransferase (EC 2.8.2.1) [Homo sapiens SULT1A1, SULT1A2, SULT1A3, SULT1A4, SULT1B1, SULT1C2, SULT1C3, SULT1C4; Mus musculus Sult1a1, Sult1b1, Sult1c2]
   note: natural substrates
   ids: MetaCyc RXN-10782
Gene names in square brackets are Swiss-Prot proteins with that EC number.

Pathway: serotonin degradation (MetaCyc pathway; reactions matched in BKMS-react)